MNXR187481: reaction in the MetaNetX namespace

Reaction: 2 rRNA-fragments + a 5S rRNA = a 9S rRNA + 2 H2O
Not balanced or not checked.

The same reaction in each source database:
- ModelSEED rxn47508: 2 H2O + 9S-RRNA = 5S-rRNAs + 2 rRNA-fragments
